VPS25: pathway-derived functional interactions
Reactome functional interaction network. Organism: Homo sapiens.

VPS25 is functionally linked, without direction, to [same complex, same reaction] CHMP1A, VPS4A.
VPS25 is functionally linked, without direction, to [same complex, shared input] CHMP2A, CHMP2B, CHMP3, CHMP4A, CHMP4B, CHMP4C, CHMP6, CHMP7, MVB12A, MVB12B, RPS27A, TSG101, UBA52, UBAP1, UBB, UBC, VPS28, VPS37A, VPS37B, VPS37C, VPS37D.
VPS25 is functionally linked, without direction, to [same complex] SNF8, VPS36.